The Peptidoglycolipid Addressing Protein (GAP) Family (TC 2.A.116)

Transporter Classification Database family. Class 2: Electrochemical Potential-driven Transporters; subclass 2.A: Porters (uniporters, symporters, antiporters). Superfamily: LysE Superfamily.

The cell envelope of mycobacteria is a complex multilaminar structure that protects the cell from stresses encountered in the environment. The outermost layer of the mycobacterial envelope typically contains species-specific glycolipids. Depending on the mycobacterial species, the major glycolipid localized at the surface can be either a phenolglycolipid or a peptidoglycolipid (GPL). Six genes in Mycobacterium smegmatis involved in GPLs synthesis are clustered in a single genomic region of approximately 60 kb. A small integral membrane protein of 272 amino acids named GAP (GAP: GPL Addressing Protein) is specifically required for the transport of the GPLs to the cell surface (Sonden et al. 2005). This protein is predicted to contain six transmembrane segments and possesses homologues across the mycobacterial genus, thus delineating a new protein family. This GAP family represents a new paradigm for the transport of lipids across the mycobacterial envelope. The mechanism of its action is not known, but this family has been shown to be a member of the LsyE superfamily. Therefore, these proteins are probably secondary carriers.

The generalized reaction catalyzed by members of the GAP family is:

PGL (in) → PGL (outer membrane)